Pathway: pectin degradation
Organism: Edwardsiella ictaluri (strain 93-146)

Class: Glycan metabolism

Sub-pathway: 2-dehydro-3-deoxy-D-gluconate from pectin
Step 4 of 5: 4-deoxy-L-threo-5-hexosulose-uronate ketol-isomerase, gene kduI (NT01EI_1801), UniProt C5BFL5, EC 5.3.1.17
  5-dehydro-4-deoxy-D-glucuronate = 3-deoxy-D-glycero-2,5-hexodiulosonate [RHEA:23896]
  Cofactors: Zn(2+)
  Evidence for the pathway: by sequence model
